Organism: Homo sapiens

## Subunits
Breast cancer metastasis-suppressor 1 (BRMS1, UniProt Q9HCU9). Transcriptional repressor. Down-regulates transcription activation by NF-kappa-B by promoting the deacetylation of RELA at 'Lys-310'. Promotes HDAC1 binding to promoter regions. Down-regulates expression of anti-apoptotic genes that are controlled by NF-kappa-B. Promotes apoptosis in cells that have inadequate adherence to a substrate, a process called anoikis, and may thereby inhibit metastasis. May be a mediator of metastasis suppression in breast carcinoma.
Histone deacetylase 1 (HDAC1, UniProt Q13547), EC 3.5.1.98. Responsible for the deacetylation of lysine residues on the N-terminal part of the core histones (H2A, H2B, H3 and H4). Histone deacetylation gives a tag for epigenetic repression and plays an important role in transcriptional regulation, cell cycle progression and developmental events. Histone deacetylases act via the formation of large multiprotein complexes. Deacetylates SP proteins, SP1 and SP3, and regulates their function. Component of the BRG1-RB1-HDAC1 complex, which negatively regulates the CREST-mediated transcription in resting neurons. Upon calcium stimulation, HDAC1 is released from the complex and CREBBP is recruited, which facilitates transcriptional activation. Deacetylates TSHZ3 and regulates its transcriptional repressor activity. Deacetylates 'Lys-310' in RELA and thereby inhibits the transcriptional activity of NF-kappa-B. Deacetylates NR1D2 and abrogates the effect of KAT5-mediated relieving of NR1D2 transcription repression activity. Component of a RCOR/GFI/KDM1A/HDAC complex that suppresses, via histone deacetylase (HDAC) recruitment, a number of genes implicated in multilineage blood cell development. Involved in CIART-mediated transcriptional repression of the circadian transcriptional activator: CLOCK-ARNTL/BMAL1 heterodimer. Required for the transcriptional repression of circadian target genes, such as PER1, mediated by the large PER complex or CRY1 through histone deacetylation.
Histone deacetylase 2 (HDAC2, UniProt Q92769), EC 3.5.1.98. Forms transcriptional repressor complexes by associating with MAD, SIN3, YY1 and N-COR. Interacts in the late S-phase of DNA-replication with DNMT1 in the other transcriptional repressor complex composed of DNMT1, DMAP1, PCNA, CAF1. Deacetylates TSHZ3 and regulates its transcriptional repressor activity
Histone-binding protein RBBP4 (RBBP4, UniProt Q09028). Core histone-binding subunit that may target chromatin assembly factors, chromatin remodeling factors and histone deacetylases to their histone substrates in a manner that is regulated by nucleosomal DNA. Component of several complexes which regulate chromatin metabolism. These include the chromatin assembly factor 1 (CAF-1) complex, which is required for chromatin assembly following DNA replication and DNA repair; the core histone deacetylase (HDAC) complex, which promotes histone deacetylation and consequent transcriptional repression; the nucleosome remodeling and histone deacetylase complex (the NuRD complex), which promotes transcriptional repression by histone deacetylation and nucleosome remodeling; the PRC2/EED-EZH2 complex, which promotes repression of homeotic genes during development; and the NURF (nucleosome remodeling factor) complex.
Histone-binding protein RBBP7 (RBBP7, UniProt Q16576). Core histone-binding subunit that may target chromatin remodeling factors, histone acetyltransferases and histone deacetylases to their histone substrates in a manner that is regulated by nucleosomal DNA. Component of several complexes which regulate chromatin metabolism. These include the type B histone acetyltransferase (HAT) complex, which is required for chromatin assembly following DNA replication; the core histone deacetylase (HDAC) complex, which promotes histone deacetylation and consequent transcriptional repression; the nucleosome remodeling and histone deacetylase complex (the NuRD complex), which promotes transcriptional repression by histone deacetylation and nucleosome remodeling; and the PRC2/EED-EZH2 complex, which promotes repression of homeotic genes during development; and the NURF (nucleosome remodeling factor) complex.
Histone deacetylase complex subunit SAP30 (SAP30, UniProt O75446). Involved in the functional recruitment of the Sin3-histone deacetylase complex (HDAC) to a specific subset of N-CoR corepressor complexes. Capable of transcription repression by N-CoR. Active in deacetylating core histone octamers (when in a complex) but inactive in deacetylating nucleosomal histones.
Paired amphipathic helix protein Sin3a (SIN3A, UniProt Q96ST3). Acts as a transcriptional repressor. Corepressor for REST. Interacts with MXI1 to repress MYC responsive genes and antagonize MYC oncogenic activities. Also interacts with MXD1-MAX heterodimers to repress transcription by tethering SIN3A to DNA. Acts cooperatively with OGT to repress transcription in parallel with histone deacetylation. Involved in he control of the circadian rhythms. Required for the transcriptional repression of circadian target genes, such as PER1, mediated by the large PER complex through histone deacetylation.
Paired amphipathic helix protein Sin3b (SIN3B, UniProt O75182). Acts as a transcriptional repressor. Interacts with MXI1 to repress MYC responsive genes and antagonize MYC oncogenic activities. Interacts with MAD-MAX heterodimers by binding to MAD. The heterodimer then represses transcription by tethering SIN3B to DNA. Also forms a complex with FOXK1 which represses transcription (By similarity).

Enzyme or complex: BRMS1-SIN3-HDAC complex